MTMR1
Organism: Homo sapiens
Identifier: Q13613
Protein name: Phosphatidylinositol-3-phosphate phosphatase MTMR1

Regulation collected from pathway and interaction resources:
- AR (Androgen receptor) regulates transcription of MTMR1 [HTRIdb; PMID 20610535]

Intercellular roles and location: intracellular, plasma membrane